# Orconazole nitrate (USAN)
KEGG drug D05268

Properties
- Formula: C18H15Cl3N2O. HNO3
- Exact mass: 443.0206
- Mol weight: 444.69

Efficacy
- Antifungal

Targets
- sterol 14alpha-demethylase

Class
- Antifungal
- DG01883  Imidazole antifungal

Classification
- Drug groups > Antifungal > DG01883  Imidazole antifungal
- Antimicrobials > Antifungals > Ergosterol biosynthesis inhibitor > Imidazole

Comment
- Imidazole derivative

Cross-references
- CAS: 66778-38-9
- PubChem: 47206977
- LigandBox: D05268
